Organism: Shewanella sp. (strain ANA-3)

Member: tRNA-cytidine(32) 2-sulfurtransferase, gene ttcA (Shewana3_2117), UniProt A0KX28, EC 2.8.1.-
  cytidine(32) in tRNA + S-sulfanyl-L-cysteinyl-[cysteine desulfurase] + AH2 + ATP => 2-thiocytidine(32) in tRNA + L-cysteinyl-[cysteine desulfurase] + A + AMP + diphosphate + H(+) [RHEA:57048]
  Cofactors: Mg(2+), [4Fe-4S] cluster
  Location: Cytoplasm
  Function: Catalyzes the ATP-dependent 2-thiolation of cytidine in position 32 of tRNA, to form 2-thiocytidine (s(2)C32). The sulfur atoms are provided by the cysteine/cysteine desulfurase (IscS) system.
  Evidence for the pathway: by sequence model

Pathway: tRNA modification in Shewanella sp. (strain ANA-3).
